Equation: L-saccharopine + NADP(+) + H2O = L-lysine + 2-oxoglutarate + NADPH + H(+)
Left side:
- L-saccharopine [L-saccharopinate(1−)]: CHEBI:57951; formula C11H19N2O6, charge -1; SMILES [NH3+][C@@H](CCCC[NH2+][C@@H](CCC(=O)[O-])C(=O)[O-])C(=O)[O-]
- NADP(+) [NADP(3−)]: CHEBI:58349; formula C21H25N7O17P3, charge -3; SMILES NC(=O)c1ccc[n+]([C@@H]2O[C@H](COP(=O)([O-])OP(=O)([O-])OC[C@H]3O[C@@H](n4cnc5c(N)ncnc54)[C@H](OP(=O)([O-])[O-])[C@@H]3O)[C@@H](O)[C@H]2O)c1
- H2O [water]: CHEBI:15377; formula H2O, charge 0; SMILES O
Right side:
- L-lysine [L-lysinium(1+)]: CHEBI:32551; formula C6H15N2O2, charge 1; SMILES [NH3+]CCCC[C@H]([NH3+])C(=O)[O-]
- 2-oxoglutarate [2-oxoglutarate(2−)]: CHEBI:16810; formula C5H4O5, charge -2; SMILES O=C([O-])CCC(=O)C(=O)[O-]
- NADPH [NADPH(4−)]: CHEBI:57783; formula C21H26N7O17P3, charge -4; SMILES NC(=O)C1=CN([C@@H]2O[C@H](COP(=O)([O-])OP(=O)([O-])OC[C@H]3O[C@@H](n4cnc5c(N)ncnc54)[C@H](OP(=O)([O-])[O-])[C@@H]3O)[C@@H](O)[C@H]2O)C=CC1
- H(+) [hydron]: CHEBI:15378; formula H, charge 1; SMILES [H+]
Reaction SMILES (left to right): [NH3+][C@@H](CCCC[NH2+][C@@H](CCC(=O)[O-])C(=O)[O-])C(=O)[O-].NC(=O)C1=CC=C[N+]([C@@H]2O[C@H](COP(=O)([O-])OP(=O)([O-])OC[C@H]3O[C@@H](N4C=NC5=C4N=CN=C5N)[C@H](OP(=O)([O-])[O-])[C@@H]3O)[C@@H](O)[C@H]2O)=C1.[H]O[H]>>[NH3+]CCCC[C@H]([NH3+])C(=O)[O-].O=C([O-])CCC(=O)C(=O)[O-].NC(=O)C1=CN([C@@H]2O[C@H](COP(=O)([O-])OP(=O)([O-])OC[C@H]3O[C@@H](N4C=NC5=C4N=CN=C5N)[C@H](OP(=O)([O-])[O-])[C@@H]3O)[C@@H](O)[C@H]2O)C=CC1.[H+]
Status: approved, chemically balanced.

Enzymes curated in Swiss-Prot (5 proteins, 5 organisms):
- Homo sapiens (Human): AASS (Q9UDR5; physiological direction right-to-left; experimental; PMID:10775527, PMID:463877)
- Mus musculus (Mouse): Aass (Q99K67; physiological direction right-to-left; experimental; PMID:10567240)
- Arabidopsis thaliana (Mouse-ear cress): LKR/SDH (Q9SMZ4)
- Bos taurus (Bovine): AASS (A8E657; physiological direction right-to-left; by similarity)
- Rattus norvegicus (Rat): Aass (A2VCW9; physiological direction right-to-left; by similarity)

Literature: PMID:6434529

Enzyme classification: EC 1.5.1.8, saccharopine dehydrogenase (NADP(+), L-lysine-forming)
Gene Ontology function: GO:0047130 saccharopine dehydrogenase (NADP+, L-lysine-forming) activity
Cross-references: MetaCyc 1.5.1.8-RXN; Reactome R-HSA-70938.6; KEGG R00716
Rhea entry RHEA:19373.
